Reaction: N-acetyl-alpha-D-galactosamine + GM3 = GM2 + H2O
Not balanced or not checked.
Compounds:
- N-acetyl-alpha-D-galactosamine (MNXM1105934; chebi:40356), C8H15NO6, charge 0, SMILES CC(=O)N[C@@H]1[C@@H](O)[C@@H](O)[C@@H](CO)O[C@@H]1O
- GM3 (MNXM1371881; seedM:cpd12599), C42H72N2O21*, charge -1, SMILES [*]C(=O)N[C@@H](CO[C@@H]1O[C@H](CO)[C@@H](O[C@@H]2O[C@H](CO)[C@H](O)[C@H](O[C@]3(C(=O)[O-])C[C@H](O)[C@@H](NC(C)=O)[C@H]([C@H](O)[C@H](O)CO)O3)[C@H]2O)[C@H](O)[C@H]1O)[C@H](O)/C=C/CCCCCCCCCCCCC
- GM2 (MNXM727115; seedM:cpd02996), C50H85N3O26*, charge -1, SMILES [*]C(=O)N[C@@H](CO[C@@H]1O[C@H](CO)[C@@H](O[C@@H]2O[C@H](CO)[C@H](O[C@@H]3O[C@H](CO)[C@H](O)[C@H](O)[C@H]3NC(C)=O)[C@H](O[C@]3(C(=O)[O-])C[C@H](O)[C@@H](NC(C)=O)[C@H]([C@H](O)[C@H](O)CO)O3)[C@H]2O)[C@H](O)[C@H]1O)[C@H](O)/C=C/CCCCCCCCCCCCC
- H2O (WATER; mnx:WATER), H2O, charge 0, SMILES [H]O[H]

The same reaction in each source database:
- ModelSEED: H2O + GM2 = N-Acetyl-D-chondrosamine + GM3

Names: N-Acetyl-D-galactosaminyl-(N-acetylneuraminyl)-D-galactosyl-D- glucosylceramide N-acetylhexosaminohydrolase; N-Acetyl-D-galactosaminyl-(N-acetylneuraminyl)-D-galactosyl-D-; R04586; glucosylceramide N-acetylhexosaminohydrolase; beta-N-acetylhexosaminidase
EC numbers: 3.2.1.52 (beta-N-acetylhexosaminidase)
Source identifiers: ModelSEED rxn06737
MetaNetX MNXR148823
